Glyoxylate and dicarboxylate metabolism in Acinetobacter baumannii AYE
Subsystem of Curated model of A. baumannii AYE (BioModels MODEL2406250007), a genome-scale metabolic model of Acinetobacter baumannii AYE. It holds 9 reactions and 10 genes.

1. Glycolaldehyde dehydrogenase (GCALDD), EC 1.2.1.21
   Glycolaldehyde + H2O + Nicotinamide adenine dinucleotide → Glycolate + 2 H+ + Nicotinamide adenine dinucleotide - reduced  (cytosol)

2. Isocitrate lyase (ICL), EC 4.1.3.1
   Isocitrate ⇌ Glyoxylate + Succinate  (cytosol)
   Genes: ABAYE_RS13900

3. Malate synthase (MALS), EC 2.3.3.9
   Acetyl-CoA + Glyoxylate + H2O → Coenzyme A + H+ + L-Malate  (cytosol)
   Genes: ABAYE_RS10490

4. Formate dehydrogenase (FDH), EC 1.2.1.2
   Formate + Nicotinamide adenine dinucleotide → CO2 + Nicotinamide adenine dinucleotide - reduced  (cytosol)
   Genes: ABAYE_RS04780

5. Phosphoglycolate phosphatase (PGLYCP), EC 3.1.3.18
   2-Phosphoglycolate + H2O → Glycolate + Phosphate  (cytosol)
   Genes: ABAYE_RS00960 or ABAYE_RS14895 or ABAYE_RS16760 or ABAYE_RS17405 or ABAYE_RS19015

6. Tartronate semialdehyde reductase (TRSARr), EC 1.1.1.60, 1.1.1.-
   2-Hydroxy-3-oxopropanoate + H+ + Nicotinamide adenine dinucleotide - reduced ⇌ (R)-Glycerate + Nicotinamide adenine dinucleotide  (cytosol)
   Genes: ABAYE_RS09240

7. Tartronate semialdehyde reductase (NADP) (TRSARyr)
   2-Hydroxy-3-oxopropanoate + H+ + Nicotinamide adenine dinucleotide phosphate - reduced ⇌ (R)-Glycerate + Nicotinamide adenine dinucleotide phosphate  (cytosol)
   Genes: ABAYE_RS09240

8. Tartrate dehydrogenase (TARTRDH), EC 1.1.1.93
   Nicotinamide adenine dinucleotide + L-tartrate ⇌ H+ + Nicotinamide adenine dinucleotide - reduced + Oxaloglycolate  (cytosol)
   Genes: ABAYE_RS14760

9. Tartrate dehydrogenase (TARTRDH2), EC 1.1.1.93
   Nicotinamide adenine dinucleotide + Meso Tartaric acid ⇌ H+ + Nicotinamide adenine dinucleotide - reduced + Oxaloglycolate  (cytosol)
   Genes: ABAYE_RS14760

Genes: ABAYE_RS10490, ABAYE_RS13900, ABAYE_RS04780, ABAYE_RS00960, ABAYE_RS14895, ABAYE_RS16760, ABAYE_RS17405, ABAYE_RS19015, ABAYE_RS09240, ABAYE_RS14760